# 3,6-anhydro-alpha-L-galactopyranose:NAD+ 1-oxidoredutase
KEGG reaction R10861

Equation:
3,6-Anhydro-alpha-L-galactopyranose + NAD+ + H2O <=> 3,6-Anhydro-L-galactonate + NADH + H+

Compounds:
- H2O (C00001, H2O)
- NAD+ (C00003, C21H28N7O14P2)
- NADH (C00004, C21H29N7O14P2)
- H+ (C00080, H)
- 3,6-Anhydro-alpha-L-galactopyranose (C20902, C6H10O5)
- 3,6-Anhydro-L-galactonate (C20903, C6H10O6)

Substrate-product pairs:
- NAD+ / NADH (RC00001)
- 3,6-Anhydro-alpha-L-galactopyranose / 3,6-Anhydro-L-galactonate (RC03292)

Pathways:
- Pentose and glucuronate interconversions (map00040)
- Microbial metabolism in diverse environments (map01120)

Enzymes:
- 3,6-anhydro-alpha-L-galactose dehydrogenase (EC 1.2.1.92)

Orthologs:
- 3,6-anhydro-alpha-L-galactose dehydrogenase (ahgd, K20548)

Cross-references:
- RHEA: 43571
